Ligand: seviteronel
Type: synthetic organic

Targets:
- CYP17A1 [CYP17A1] (inhibitor, inhibition; pIC50 7.2; human; PMID 24775307)
- CYP17A1 [CYP17A1] (inhibitor, inhibition; pIC50 6.2; human; PMID 24775307)